# MOCO_RNA_motif regulon

Organism: Desulfuromonas acetoxidans DSM 684
Source: RegPrecise 3
Regulator type: RNA regulatory element
Size: 6 genes in 3 operons
Method: comparative genomics reconstruction; positions are relative to the first gene's start codon

Regulated operons:
- tupB-tupA-tupC-moeA. Element: AATAGTTACAACTCC... at -204 (score 66.2). Genes: tupB (Dace_1417): ABC-type tungstate transport system, periplasmic binding protein; tupA (Dace_1418): ABC-type tungstate transport system, permease protein; tupC (Dace_1419): ABC-type tungstate transport system, ATP-binding protein; moeA (Dace_1420): Molybdopterin biosynthesis protein MoeA.
- aor. Element: GTACTATCAAGATCT... at -157 (score 77.7). Genes: aor (Dace_1415): Tungsten-containing aldehyde ferredoxin oxidoreductase (EC 1.2.7.5).
- aor. Element: CCAGCCCTTAAATCT... at -154 (score 62.5). Genes: aor (Dace_0663): Tungsten-containing aldehyde ferredoxin oxidoreductase (EC 1.2.7.5).

Biological process: Molybdopterin biosynthesis; Tungsten homeostasis; Molybdenum homeostasis
Effector: Molybdenum
Regulator family: RF01055
Regulog: MOCO_RNA_motif - Desulfuromonadales
